# rod cGMP-specific 3',5'-cyclic phosphodiesterase subunit alpha
KEGG ortholog K08718
Symbol: PDE6A
EC: 3.1.4.35

[Reactions catalysed]
- 3',5'-Cyclic GMP + H2O <=> GMP (R01234)

[Pathways]
- Purine metabolism (map00230)
- Metabolic pathways (map01100)
- Phototransduction (map04744)

[Diseases]
- Retinitis pigmentosa (H00527)

[Functional classification]
- Enzymes > 3. Hydrolases > 3.1  Acting on ester bonds > 3.1.4  Phosphoric-diester hydrolases > 3.1.4.35  3',5'-cyclic-GMP phosphodiesterase

[Genes in model organisms]
- Homo sapiens (human): PDE6A
- Mus musculus (house mouse): Pde6a
- Rattus norvegicus (rat): Pde6a
- Danio rerio (zebrafish): pde6a

[Cross-references]
- GO: 0047555

[References]
- Omori K and Kotera J. Overview of PDEs and their regulation. Circ Res 100:309-27 (2007) doi:10.1161/01.RES.0000256354.95791.f1
- Pittler SJ et al. Molecular characterization of human and bovine rod photoreceptor cGMP phosphodiesterase alpha-subunit and chromosomal localization of the human gene. Genomics 6:272-83 (1990) PMID:2155175
